SlyA regulon
Dickeya dadantii 3937, CollecTF

Regulator gene: E0SG24

Activated targets (2):
Operon Dda3937_02088 to Dda3937_02089
  - Dda3937_02088: site ATAGTTCACTAA at NC_014500.1:2610954-2610965, EMSA, qRT-PCR [RNA] [PMID:19542281 ], PMID 19542281
  - Dda3937_02089
